# CelQ regulon

Organism: Streptococcus suis 05ZYH33
Source: RegPrecise 3
Regulator type: Transcription factor
Regulation mode: repressor
Size: 4 genes in 2 operons
Method: comparative genomics reconstruction; positions are relative to the first gene's start codon

Regulated operons:
- celQ-celQ. Site: TTTATTTATAAATTTTAATTAAA at -125 (score 6.6). Genes: celQ (SSU05_0211): Predicted cellobiose utilization transcriptional regulator, ROK family; celQ (SSU05_0210): Predicted cellobiose utilization transcriptional regulator, ROK family.
- celB2-SP_0475. Site: TTTAATTAAAATTTATAAATAAA at -45 (score 6.6). Genes: celB2 (SSU05_0212): Cellobiose-specific PTS system, EIIC component (EC 2.7.1.69); SP_0475 (SSU05_0213): Conserved hypothetical protein.

Biological process: Cellobiose utilization
Effector: Cellobiose-6-phosphate
Regulator family: ROK
Regulator locus tag: SSU05_0210, SSU05_0211
Regulog: CelQ - Streptococcaceae
